Regulated entity: COL4A2
Type: protein
Organism: Homo sapiens
Identifier: P08572
Protein name: Collagen alpha-2(IV) chain

Curated causal relations that act on it:
- EGR1 (Early growth response protein 1) increases the expression of COL4A2 by transcriptional regulation (indirect).
  Evidence (PMID 21931594; Homo sapiens; Regulation): Egr-1 induced a time-dependent ECM gene expression program, with the number of ECM genes increasing >2.5-fold (from 16 to 41) between 24 and 48 h. Genes in this group include those coding for multiple collagens (COL4A1, COL4A2, COL11A1, COL7A1, COL10A1)